Relations of Homo sapiens RIOK1 in HumanCyc, through Pathway Commons
These relations were computed from reaction records, so a cited paper may support only one of the underlying steps.

RIOK1 catalyses a step that follows the step catalysed by OGA [PMID 11788610].